EC 2.7.4.3: adenylate kinase (BRENDA) (part 1 of 7)
Synonyms: 5'-AMP-kinase, ABC adenylate kinase, AD-004 like protein, adenosine 5'-triphosphate:adenosine 5'-monophosphate phosphotransferase, adenylate kinase 1, adenylate kinase 2, adenylate kinase 4, adenylate kinase 5, adenylate kinase 6, adenylate kinase 9, adenylate kinase isozyme 2, adenylate kinase-2, adenylate kinase-like protein 1, adenylic kinase, adenylokinase, ADK, ADK1, ADK2, ADLP, AK1, AK2, AK4, AK5, AK5p1, AK5p2, AK6, AK9, AKE, AKlse4, AKmeso, AKpsycrho, AKthermo, ATP:AMP phosphotransferase, CINAP, coilin interacting nuclear ATPase protein, DAK2, Dak6, kinase, adenylate (phosphorylating), kinase, myo- (phosphorylating), MJ0458, myokinase, nonstructural protein 4B, NS4B, phosphotransferase, Saci_0573
BRENDA pathways: purine metabolism; pyrimidine metabolism; vitamin B1 metabolism
KEGG pathways: Biosynthesis of secondary metabolites; Purine metabolism; Pyrimidine metabolism; Thiamine metabolism
MetaCyc pathways: CMP phosphorylation; adenosine ribonucleotides de novo biosynthesis; purine deoxyribonucleosides salvage; pyrimidine deoxyribonucleotide phosphorylation; pyrimidine deoxyribonucleotides biosynthesis from CTP; pyrimidine deoxyribonucleotides de novo biosynthesis I; pyrimidine deoxyribonucleotides de novo biosynthesis II; pyrimidine deoxyribonucleotides de novo biosynthesis III; pyrimidine deoxyribonucleotides de novo biosynthesis IV; superpathway of pyrimidine deoxyribonucleotides de novo biosynthesis (E. coli); thiamine diphosphate biosynthesis I (E. coli); thiamine diphosphate biosynthesis II (Bacillus); thiamine diphosphate salvage I; thiamine diphosphate salvage II

Oberlies, G.; Fuchs, G.; Thauer, R.K. Acetate thiokinase and the assimilation of acetate in Methanobacterium thermoautotrophicum (1980), Arch. Microbiol., 128, 248-252.
Organisms: Methanothermobacter thermautotrophicus
Substrates and products: ATP + AMP -> ADP + ADP

Noda, L. Nucleoside triphosphate-nucleoside monophosphokinases (1962), The Enzymes,2nd. Ed. (Boyer,P. D. ,ed. ), 6, 139-149.
Organisms: Oryctolagus cuniculus
Reaction and mechanism: ATP + AMP = 2 ADP (mechanism)
Substrates and products: ADP + ADP <=> ATP + AMP (no substrates: IDP, GDP); ADP + ADP <=> ATP + AMP (no substrate: UDP); ADP + ADP <=> ATP + AMP (no substrates: adenosine tetraphosphate); ADP + diphosphate -> ATP + phosphate (at 0.1% the rate of the natural substrates); ATP + AMP <=> ADP + ADP (no substrate of the reverse reaction: UDP); ATP + AMP <=> ADP + ADP (no substrates of the reverse reaction: adenosine tetraphosphate); ATP + AMP <=> ADP + ADP (no substrates of the reverse reaction: IDP, GDP); ATP + AMP <=> ADP + ADP (no substrates are ATP/UMP); ATP + AMP <=> ADP + ADP (no substrates are ITP/ADP, ATP/UDP); CDP + CDP -> CTP + CMP
Metals and ions: Mg2+ (requirement); Mg2+ (maximal activity when MgCl2/ADP-ratio: about 0.5 and MgCl2/ATP-ratio: 1); Mn2+ (requirement, about 50% as effective as Mg2+)
Activators (+): L-cysteine (activation); sulfhydryl compounds (requirement)
Inhibitors (-): EDTA (and other complexing agents); F-; KCl (1-2 mM); sulfhydryl reagents
KM: kinetic properties; 0.03 mM for ADP3- (pH 8, 25°C); 0.09-0.092 mM for ADP3- (pH 7.5, 30°C); 0.27-0.3 mM for ATP; 0.5-0.6 mM for AMP; 1.58 mM for ADP
kcat: 26300 for formation of ATP at 30°C, 28000 for formation of ATP at 25°C; 417 s-1 for ATP (25°C)
Source tissue: erythrocyte; liver; muscle
Molecular weight: 21000 Da (muscle, sedimentation and diffusion)
pH optimum: 8 (broad)
pI: 6.1 (muscle enzyme)
Stability: dilution inactivates, inert proteins stabilize; high stability towards heat and treatment with acids; inactivation by contact with glass or cellophane

Hiraga, S.; Sugino, Y. Utilisation of certain derivatives of alanine and arginine by yeasts (1966), Biochim. Biophys. Acta, 119, 416-418.
Organisms: Escherichia coli, Escherichia coli JE24F+
Protein: derived from W3110, uninfected or infected with RNA-phage MS2 [Escherichia coli, Escherichia coli JE24F+]
Substrates and products: ATP + AMP -> ADP + ADP [Escherichia coli, Escherichia coli JE24F+]
Localisation: cytosol [Escherichia coli]
Storage: -10°C, partially purified, more than 1 month [Escherichia coli]

Noda, L. Adenylate kinase (1973), The Enzymes,3rd Ed. (Boyer,P. D. ,ed. ), 8, 279-305.
Organisms: Bacillus subtilis, Blattidae, Bos taurus, Escherichia coli, Homo sapiens, Oryctolagus cuniculus, Saccharomyces cerevisiae, Sus scrofa, Thiobacillus denitrificans, Triticum aestivum, Citrus limon, Mus musculus, Physarum polycephalum, Rattus norvegicus
Protein: lemon, sweet and sour [Citrus limon]; normal or with genetically induced muscular dystrophy [Mus musculus]; slime mold [Physarum polycephalum]; adult or neonatal [Rattus norvegicus]
Reaction and mechanism: ATP + AMP = 2 ADP (mechanism) [Mus musculus, Rattus norvegicus, Sus scrofa, Bos taurus, Oryctolagus cuniculus]
Natural substrates and products: ADP + ADP <=> ? (facilitates storage and use of the high energy of the adenine nucleotides, involved in maintenance of equilibrium among adenine nucleotides and maintenance of energy charge, important to energy economy of living systems) [Bacillus subtilis, Mus musculus, Escherichia coli, Homo sapiens, Rattus norvegicus, Sus scrofa, Saccharomyces cerevisiae, Bos taurus, Triticum aestivum, Oryctolagus cuniculus, Physarum polycephalum, Thiobacillus denitrificans, Citrus limon, Blattidae]
Substrates and products: ADP + ADP <=> ATP + AMP [Bacillus subtilis, Mus musculus, Escherichia coli, Homo sapiens, Rattus norvegicus, Sus scrofa, Saccharomyces cerevisiae, Bos taurus, Triticum aestivum, Oryctolagus cuniculus, Physarum polycephalum, Thiobacillus denitrificans, Citrus limon, Blattidae]; ATP + AMP <=> ADP + ADP (highly specific) [Rattus norvegicus]; ATP + AMP <=> ADP + ADP (substrates in decreasing order of activity, in the presence of Mn2+: ATP, 2'-dATP, CTP, GTP, UTP, ITP) [Oryctolagus cuniculus]; ATP + AMP <=> ADP + ADP (specificity for AMP-site is much more rigorous than for ATP-site) [Bacillus subtilis, Mus musculus, Escherichia coli, Homo sapiens, Rattus norvegicus, Sus scrofa, Saccharomyces cerevisiae, Bos taurus, Triticum aestivum, Oryctolagus cuniculus, Physarum polycephalum, Thiobacillus denitrificans, Citrus limon, Blattidae]; ATP + AMP <=> ADP + ADP (substrates in decreasing order of activity, in the presence of Mg2+: ATP, dATP, GTP, ITP) [Saccharomyces cerevisiae]; ITP + AMP -> IDP + ADP [Bos taurus]; ITP + AMP -> IDP + ADP (poor substrate) [Saccharomyces cerevisiae]
Metals and ions: Ba2+ (requirement) [Saccharomyces cerevisiae, Oryctolagus cuniculus]; Ba2+ (in decreasing order of efficiency: Mg2+, Ca2+, Mn2+, Ba2+) [Saccharomyces cerevisiae, Oryctolagus cuniculus]; Ba2+ (forms complex with di- or trinucleotide) [Bacillus subtilis, Mus musculus, Escherichia coli, Homo sapiens, Rattus norvegicus, Sus scrofa, Saccharomyces cerevisiae, Bos taurus, Triticum aestivum, Oryctolagus cuniculus, Physarum polycephalum, Thiobacillus denitrificans, Citrus limon, Blattidae]; Ca2+ (less effective than Mg2+) [Saccharomyces cerevisiae, Bos taurus]; Ca2+ (in decreasing order of efficiency: Mg2+, Mn2+, Ca2+, Co2+) [Bos taurus]; Ca2+ (requirement, as good as Mg2+) [Saccharomyces cerevisiae, Oryctolagus cuniculus]; Ca2+ (in decreasing order of efficiency: Mg2+, Ca2+ Mn2+, Ba2+) [Saccharomyces cerevisiae, Oryctolagus cuniculus]; Ca2+ (metal ion forms complex with di- or trinucleotide) [Bacillus subtilis, Mus musculus, Escherichia coli, Homo sapiens, Rattus norvegicus, Sus scrofa, Saccharomyces cerevisiae, Bos taurus, Triticum aestivum, Oryctolagus cuniculus, Physarum polycephalum, Thiobacillus denitrificans, Citrus limon, Blattidae]; Co2+ (requirement) [Saccharomyces cerevisiae, Bos taurus]; Co2+ (can replace Mg2+, Mn2+ or Ca2+ less efficiently) [Bacillus subtilis, Mus musculus, Escherichia coli, Homo sapiens, Rattus norvegicus, Sus scrofa, Saccharomyces cerevisiae, Bos taurus, Triticum aestivum, Oryctolagus cuniculus, Physarum polycephalum, Thiobacillus denitrificans, Citrus limon, Blattidae]; Mg2+ (requirement) [Bacillus subtilis, Mus musculus, Escherichia coli, Homo sapiens, Rattus norvegicus, Sus scrofa, Saccharomyces cerevisiae, Bos taurus, Triticum aestivum, Oryctolagus cuniculus, Physarum polycephalum, Thiobacillus denitrificans, Citrus limon, Blattidae]; Mg2+ (in decreasing order of efficiency: Mg2+, Ca2+, Mn2+, Ba2+) [Saccharomyces cerevisiae, Oryctolagus cuniculus]; Mg2+ (MgATP2- is true substrate) [Bacillus subtilis, Mus musculus, Escherichia coli, Homo sapiens, Rattus norvegicus, Sus scrofa, Saccharomyces cerevisiae, Bos taurus, Triticum aestivum, Oryctolagus cuniculus, Physarum polycephalum, Thiobacillus denitrificans, Citrus limon, Blattidae]; Mg2+ (enzymatic reaction resembles inorganic metal catalysis) [Bacillus subtilis, Mus musculus, Escherichia coli, Homo sapiens, Rattus norvegicus, Sus scrofa, Saccharomyces cerevisiae, Bos taurus, Triticum aestivum, Oryctolagus cuniculus, Physarum polycephalum, Thiobacillus denitrificans, Citrus limon, Blattidae]; Mg2+ (MgADP- is true substrate) [Bacillus subtilis, Mus musculus, Escherichia coli, Homo sapiens, Rattus norvegicus, Sus scrofa, Saccharomyces cerevisiae, Bos taurus, Triticum aestivum, Oryctolagus cuniculus, Physarum polycephalum, Thiobacillus denitrificans, Citrus limon, Blattidae]; Mg2+ (in decreasing order of efficiency: Mg2+, Mn2+, Ca2+, Co2+) [Bos taurus]; Mg2+ (forms complex with di- or trinucleotide) [Bacillus subtilis, Mus musculus, Escherichia coli, Homo sapiens, Rattus norvegicus, Sus scrofa, Saccharomyces cerevisiae, Bos taurus, Triticum aestivum, Oryctolagus cuniculus, Physarum polycephalum, Thiobacillus denitrificans, Citrus limon, Blattidae]; Mn2+ (in decreasing order of efficiency: Mg2+, Ca2+, Mn2+, Ba2+) [Saccharomyces cerevisiae, Oryctolagus cuniculus]; Mn2+ (in decreasing order of efficiency: Mg2+, Mn2+, Ca2+, Co2+) [Bos taurus]; Mn2+ (forms complex with di- or trinucleotide) [Bacillus subtilis, Mus musculus, Escherichia coli, Homo sapiens, Rattus norvegicus, Sus scrofa, Saccharomyces cerevisiae, Bos taurus, Triticum aestivum, Oryctolagus cuniculus, Physarum polycephalum, Thiobacillus denitrificans, Citrus limon, Blattidae]
Inhibitors (-): 5,5'-dithiobis(2-nitrobenzoic acid) (not: liver enzyme) [Bos taurus, Rattus norvegicus]; 5,5'-dithiobis(2-nitrobenzoic acid) [Escherichia coli, Saccharomyces cerevisiae, Sus scrofa]; 5,5'-dithiobis(2-nitrobenzoic acid) (muscle enzyme) [Homo sapiens]
KM: kinetic constants of adenylate kinases from various sources [Homo sapiens, Rattus norvegicus, Saccharomyces cerevisiae, Bos taurus, Oryctolagus cuniculus, Blattidae]
Specific activity: 60 µmol/min/mg (isozyme II) [Rattus norvegicus]; 1000 µmol/min/mg (liver isozyme III) [Rattus norvegicus]; 1062 µmol/min/mg (liver, mitochondria) [Bos taurus]; 1810 µmol/min/mg (muscle) [Sus scrofa]; 1900 µmol/min/mg [Rattus norvegicus, Saccharomyces cerevisiae]; 1920 µmol/min/mg (muscle) [Homo sapiens]; 2200 µmol/min/mg (muscle) [Oryctolagus cuniculus]
Localisation: cytosol [Bacillus subtilis, Mus musculus, Escherichia coli, Homo sapiens, Sus scrofa, Saccharomyces cerevisiae, Bos taurus, Triticum aestivum, Oryctolagus cuniculus, Physarum polycephalum, Thiobacillus denitrificans, Citrus limon, Blattidae]; cytosol (isozyme II) [Rattus norvegicus]; mitochondrion (intermembrane space) [Homo sapiens, Rattus norvegicus, Sus scrofa, Bos taurus, Oryctolagus cuniculus, Blattidae]; particle-associated [Rattus norvegicus]; subcellular distribution of 4 rat isozymes [Rattus norvegicus]; nucleus [Homo sapiens, Rattus norvegicus]
Source tissue: brain [Mus musculus, Homo sapiens, Rattus norvegicus, Sus scrofa, Bos taurus, Oryctolagus cuniculus]; erythrocyte [Homo sapiens, Oryctolagus cuniculus]; fruit [Citrus limon]; heart [Mus musculus, Homo sapiens, Rattus norvegicus, Sus scrofa, Bos taurus, Oryctolagus cuniculus]; kidney [Homo sapiens, Rattus norvegicus, Oryctolagus cuniculus]; leaf [Triticum aestivum, Citrus limon]; leukocyte [Homo sapiens]; liver [Homo sapiens, Rattus norvegicus, Bos taurus, Oryctolagus cuniculus]; lung [Homo sapiens]; tissue distribution [Mus musculus, Homo sapiens, Rattus norvegicus, Sus scrofa, Bos taurus, Triticum aestivum, Oryctolagus cuniculus, Citrus limon, Blattidae]; rabbit and human carry a minimum of 2 sets of isozymes within an individual: one set in muscle, erythrocytes, brain and another in liver, kidney and spleen [Homo sapiens, Oryctolagus cuniculus]; high activities in tissues where turnover of energy from adenine nucleotides is great, e. g. muscle [Homo sapiens, Sus scrofa, Oryctolagus cuniculus]; muscle [Mus musculus, Homo sapiens, Rattus norvegicus, Sus scrofa, Bos taurus, Oryctolagus cuniculus, Blattidae]; skin (neonatal rats) [Rattus norvegicus]; spleen [Homo sapiens, Oryctolagus cuniculus]; spore [Bacillus subtilis]
Subunits: dimer (isozyme III, at concentrations above 3 mg/ml, dimers and trimers of MW 46000 and 68000 are formed) [Rattus norvegicus]; trimer (isozyme III, at concentrations above 3 mg/ml, dimers and trimers of MW 46000 and 68000 are formed) [Rattus norvegicus]
Molecular weight: 21000 Da (muscle, sedimentation and diffusion) [Oryctolagus cuniculus]; 21000 Da (eye lens) [Bos taurus]; 21300 Da [Homo sapiens]; 21300 Da (muscle) [Sus scrofa]; 21500 Da [Homo sapiens]; 21500 Da (liver mitochondria) [Bos taurus]; 23000 Da [Homo sapiens]; 23000 Da (isozyme III, at concentrations above 3 mg/ml, dimers and trimers of MW 46000 and 68000 are formed) [Rattus norvegicus]; 41000 Da [Saccharomyces cerevisiae]; 46000-49000 Da (isozyme II) [Rattus norvegicus]
pI: 6.1 (muscle enzyme) [Oryctolagus cuniculus]; 7.5 (liver type enzymes) [Rattus norvegicus, Bos taurus]
Crystal structure: muscle [Homo sapiens, Sus scrofa, Oryctolagus cuniculus]
Purification: liver enzyme, 4 isozymes [Rattus norvegicus]; liver mitochondria, eye lens [Bos taurus]; muscle [Homo sapiens, Sus scrofa, Oryctolagus cuniculus]

Hamada, M.; Sumida, M.; Okuda, H.; Watanabe, T.; Nojima, M.; Kuby, S.A. Adenosine triphosphate-adenosine-5-monophosphate phosphotransferase from normal human liver mitochondria. Isolation, chemical properties, and immunochemical comparison with Duchenne dystrophic serum aberrant adenylate kinase (1982), J. Biol. Chem., 257, 13120-13128.
Organisms: Homo sapiens
Protein: post mortem
Substrates and products: adenosine 5'-(3-thio)triphosphate + AMP -> adenosine 5'-diphosphate + adenosine 5'-(3-thio)diphosphate (muscle: reaction at 97% the rate of ATP, liver mitochondria: reaction at 70% the rate of ATP); ADP + ADP -> ATP + AMP (no substrates: adenosine 5'-(2-thio)diphosphate, adenosine diphosphate 3'-diphosphate); ATP + adenosine 5'-thiophosphate -> ? (muscle: reaction at 56% the rate of AMP, liver mitochondria: reaction at 95% the rate of AMP); ATP + AMP <=> ADP + ADP (no substrates are adenosine triphosphate 3'-diphosphate, adenosine-5'-(3-thio)triphosphate/adenosine 5'-thiophosphate); ATP + AMP <=> ADP + ADP (no substrates of the reverse reaction: adenosine 5'-(2-thio)diphosphate, adenosine diphosphate 3'-diphosphate); ATP + AMP-3'-diphosphate -> ? (muscle: reaction at 57% the rate of AMP, liver mitochondria: reaction at 86% the rate of AMP)
Metals and ions: Mg2+ (requirement)
KM: kinetic parameters
Specific activity: 280 µmol/min/mg (30°C, pH 7.4)
Localisation: mitochondrion
Source tissue: liver; muscle
Subunits: monomer (1 * 26500, SDS-PAGE); monomer (1 * 26349, calculated from amino acid analysis)
Molecular weight: 25200 Da (liver, sedimentation equilibrium); 26349 Da (1 * 26349, calculated from amino acid analysis); 26350 Da (calculated from amino acid analysis); 26500 Da (1 * 26500, SDS-PAGE)
pH optimum: 7.4 (AMP + ATP); 7.9 (ADP + ADP)
pH range: 6.5-8.2 (about half-maximal activity at pH 6.5 and 8.2)
Temperature optimum: 30 °C (assay at)
pH stability: 2 (1 h, at 0°C, quite stable); 11.5 (1 h, at 0°C, quite stable)
Stability: stable to dialysis in the presence of 4 mM dithioerythritol; Stable to freeze-thawing; unstable in dilute solution, 0.2 mg/ml, dithioerythritol, and bovine serum albumin stabilize
Storage: -20°C, several weeks; 3°C, 5-10% loss within 1 month
Crystal structure: liver; muscle

Kuby, S.A.; Fleming, G.; Frischat, A.; Cress, M.C.; Hamada, M. Studies on adenosine triphosphate transphosphorylases. Human isoenzymes of adenylate kinase: isolation and physicochemical comparison of the crystalline human ATP-AMP transphosphorylases from muscle and liver (1983), J. Biol. Chem., 258, 1901-1907.
Organisms: Bos taurus, Homo sapiens, Oryctolagus cuniculus
Protein: calf [Bos taurus]; male adult; post mortem [Homo sapiens]
Reaction and mechanism: ATP + AMP = 2 ADP (mechanism) [Bos taurus, Oryctolagus cuniculus]
Substrates and products: ATP + AMP -> ADP + ADP [Homo sapiens, Bos taurus, Oryctolagus cuniculus]
Metals and ions: Mg2+ (requirement) [Homo sapiens, Bos taurus, Oryctolagus cuniculus]
Specific activity: 225-250 µmol/min/mg (liver, 30°C, pH 8.1) [Homo sapiens]; 1400-1600 µmol/min/mg (muscle, 30°C, pH 8.1) [Oryctolagus cuniculus]; 1600-1700 µmol/min/mg [Oryctolagus cuniculus]; 1600-1700 µmol/min/mg (muscle, 30°C, pH 8.1) [Homo sapiens]; 1700-1800 µmol/min/mg (muscle, 30°C, pH 8.1) [Bos taurus]
Localisation: mitochondrion [Homo sapiens, Bos taurus, Oryctolagus cuniculus]
Source tissue: liver [Homo sapiens, Bos taurus, Oryctolagus cuniculus]; muscle [Homo sapiens, Bos taurus, Oryctolagus cuniculus]
Subunits: monomer [Bos taurus, Oryctolagus cuniculus]; monomer (1 * 26500, SDS-PAGE) [Homo sapiens]; monomer (1 * 21700, muscle, SDS-PAGE) [Homo sapiens]
Molecular weight: comparison of amino acid composition of different sources [Homo sapiens, Bos taurus, Oryctolagus cuniculus]; a great deal of homology and some distinct differences between liver and muscle type enzymes of different organisms [Homo sapiens, Bos taurus, Oryctolagus cuniculus]; 21700 Da (1 * 21700, muscle, SDS-PAGE) [Homo sapiens]; 22000 Da (sedimentation equilibrium) [Homo sapiens]; 25400 Da (sedimentation equilibrium) [Homo sapiens]; 26500 Da (1 * 26500, SDS-PAGE) [Homo sapiens]
Temperature optimum: 30 °C (assay at) [Homo sapiens, Bos taurus, Oryctolagus cuniculus]
Stability: at low dithioerythritol concentrations enzyme tends to aggregate [Homo sapiens]; bovine serum albumin, 1 mg/ml, stabilizes dilute enzyme solutions [Homo sapiens]
Crystal structure: liver [Homo sapiens]; muscle [Homo sapiens]

Hall, S.W.; Kühn, H. Purification and properties of guanylate kinase from bovine retinas and rod outer segments (1986), Eur. J. Biochem., 161, 551-556.
Organisms: Bos taurus
Reaction and mechanism: ATP + AMP = 2 ADP (mechanism)
Substrates and products: ATP + AMP -> ADP + ADP
Localisation: cytosol

Luz, C.M.; König, I.; Schirmer, R.H.; Frank, R. Human cytosolic adenylate kinase allelozymes; purification and characterization (1990), Biochim. Biophys. Acta, 1038, 80-84.
Organisms: Homo sapiens
Protein: post mortem; heterozygote
Substrates and products: 2 ADP -> ATP + AMP; ATP + AMP -> ADP + ADP; ATP + AMP -> 2 ADP
Metals and ions: Mg2+ (requirement)
KM: 0.05 mM for ADP; 0.15 mM for 2 ADP (ADP in form of MgADP-); 0.18 mM for AMP; 0.23 mM for ATP (ATP in form of MgATP2-)
kcat: 152 s-1 for ATP (allelozyme AK1*2)
Specific activity: 420 µmol/min/mg (allelozyme AK1*2); 1480 µmol/min/mg (allelozyme AK1*1)
Localisation: cytosol
Source tissue: muscle
Stability: diadenosine pentaphosphate, i.e. AP5A, stabilizes during preparative electrophoresis
Purification: 2 allelozymes: AK1*1 and AK1*2; separable by electrophoresis, not by isoelectric focusing

Brownson, C.; Spencer, N. Partial purification and properties of the two common inherited forms of human erythrocyte adenylate kinase (1972), Biochem. J., 130, 797-803.
Organisms: Homo sapiens
Substrates and products: ADP + ADP <=> ATP + AMP; ATP + AMP <=> ADP + ADP
Metals and ions: Mg2+ (requirement)
Inhibitors (-): 5,5'-dithiobis(2-nitrobenzoic acid); IAA (temperature-dependent); iodoacetate (temperature-dependent)
Source tissue: erythrocyte
Molecular weight: 23000 Da (gel filtration)
Temperature optimum: effect of temperature on initial velocity; 30 °C (assay at)
Thermal stability: 50 °C (enzyme type 2: in 10 mM sodium citrate buffer, pH 6, t1/2: 5 min, enzyme type 1: t1/2: 31 min)
Stability: in crude haemolysates type 1 enzyme is more stable than type 2, DTT or bovine serum albumin stabilizes
Purification: 2 isozymes, partial

Thuma, E.; Schirmer, R.H.; Schirmer, I. Preparation and characterization of a crystalline human ATP:AMP phosphotransferase (1972), Biochim. Biophys. Acta, 268, 81-91.
Organisms: Homo sapiens
Substrates and products: ADP + ADP <=> ATP + AMP; ATP + AMP <=> ADP + ADP (specificity for AMP-site is much more rigorous than for ATP-site)
Metals and ions: Mg2+ (requirement); Mg2+ (maximal activity when MgCl2/ADP-ratio: about 0.5 and MgCl2/ATP-ratio: 1)
KM: 0.27-0.3 mM for ATP (25°C, pH 8.0); 0.32 mM for AMP (25°C, pH 8.0); 0.34-0.35 mM for ADP (25°C, pH 8.0)
kcat: 683 s-1 for ATP; 783 s-1 for ADP
Specific activity: 1920 µmol/min/mg (25°C, pH 8.0)
Source tissue: muscle
Subunits: monomer (1 * 21500, SDS-PAGE); monomer (1 * 21700, calculated from amino acid analysis)
Molecular weight: 21500 Da (muscle, gel filtration); 21700 Da (amino acid analysis); 22600 Da (titration of 2 SH-groups)
Storage: 4°C, in distilled water, 6 weeks
Crystal structure: muscle

Schirmer, R.H.; Thuma, E. Sensitivity of adenylate kinase isozymes from normal and dystrophic human muscle to sulfhydryl reagents (1972), Biochim. Biophys. Acta, 268, 92-97.
Organisms: Homo sapiens
Substrates and products: ATP + AMP -> ADP + ADP
Inhibitors (-): 5,5'-dithiobis(2-nitrobenzoic acid) (DTT reverses; strong for muscle enzyme, less effective with dystrophic muscle or liver enzymes); Ag2+; Methylmercury nitrate; p-hydroxymercuribenzoate
Source tissue: liver; muscle

Khoo, J.C.; Russell, P.J. Isoenzymes of adenylate kinase in human tissue (1972), Biochim. Biophys. Acta, 268, 98-101.
Organisms: Homo sapiens, Oryctolagus cuniculus
Reaction and mechanism: ATP + AMP = 2 ADP (mechanism) [Oryctolagus cuniculus]
Substrates and products: ATP + AMP -> ADP + ADP [Homo sapiens, Oryctolagus cuniculus]
Inhibitors (-): Ag2+ (predomoninantly muscle type isozymes) [Homo sapiens, Oryctolagus cuniculus]
Source tissue: brain [Homo sapiens, Oryctolagus cuniculus]; erythrocyte [Homo sapiens, Oryctolagus cuniculus]; heart [Homo sapiens, Oryctolagus cuniculus]; kidney [Homo sapiens, Oryctolagus cuniculus]; lens [Oryctolagus cuniculus]; liver [Homo sapiens, Oryctolagus cuniculus]; muscle [Homo sapiens, Oryctolagus cuniculus]; spleen [Homo sapiens, Oryctolagus cuniculus]

Tsuboi, K.K.; Chervenka, C.H. Adenylate kinase of human erythrocyte. Isolation and properties of the predominant inherited form (1975), J. Biol. Chem., 250, 132-140.
Organisms: Homo sapiens
Substrates and products: ADP + ADP <=> ATP + AMP; ATP + AMP <=> ADP + ADP (best substrates); ATP + AMP <=> ADP + ADP (no substrates are ATP/dGMP); ATP + AMP <=> ADP + ADP (no substrates are ATP/IMP); ATP + AMP <=> ADP + ADP (no substrates are dGTP/AMP); ATP + AMP <=> ADP + ADP (no substrates are ATP/UMP); ATP + AMP <=> ADP + ADP (no substrates are ATP/GMP); ATP + CMP -> ADP + ? (reaction at 1% the rate of AMP); ATP + dAMP -> ADP + dADP (reaction at 10% the rate of AMP); CTP + AMP -> ADP + CDP (reaction at about 3% the rate of ATP); dATP + AMP -> dADP + ADP (reaction at about 50% the rate of ATP); ITP + AMP -> IDP + ADP (not ATP/IMP)
Metals and ions: Mg2+ (requirement); Mg2+ (1 mM)
Inhibitors (-): AMP (product inhibition)
KM: 0.076-0.083 mM for AMP (25°C, pH 8.0); 0.09-0.092 mM for ADP3- (25°C, pH 8.0); 0.09-0.092 mM for ADP3- (ATP production); 0.11 mM for ADP (25°C, pH 8.0)
Specific activity: 3200 µmol/min/mg
Source tissue: erythrocyte
Subunits: monomer (1 * 23400, isozyme AKalpha, sedimentation equilibrium in 6 M guanidine hydrochloride); monomer (1 * 23000, isozyme AKalpha, SDS-PAGE)
Molecular weight: 21300 Da (sedimentation equilibrium); 21300 Da (isozyme AKalpha, sedimentation equilibrium); 22500 Da (isozyme AKalpha, gel filtration); 23000 Da (1 * 23000, isozyme AKalpha, SDS-PAGE); 23400 Da (1 * 23400, isozyme AKalpha, sedimentation equilibrium in 6 M guanidine hydrochloride)
pI: 9 (isozyme AKalpha, isoelectric focusing)
pH stability: 6-8 (10 min, at 90°C, in 10 mM phosphate buffer, pH 7, 0.1 M KCl, DTT, Triton X-100, +/- EDTA, 10% loss of activity within 10 min)
Thermal stability: 90 °C (in 10 mM phosphate buffer, pH 7, 0.1 M KCl, 0.02% Triton X-100, 2 mM DTT, +/- EDTA, t1/2: 10 min, with more than 0.2 M KCl: 10-20% loss of activity within 10 min)
Stability: low ionic strength inactivates; Triton X-100, EDTA, dithiothreitol and electrolyte protect enzyme in dilute solution and against denaturation by heat or extreme pH-values
Storage: 0°C, a few days stable, after which activity drops to 70%, this lower specific activity can be maintained at -20°C in ammonium sulfate solution for a prolonged period
Purification: predominant form AKalpha (major form of AK-1 isozymes)

Font, B.; Gautherson, D.C. General and kinetic properties of pig heart mitochondrial adenylate kinase (1980), Biochim. Biophys. Acta, 611, 299-308.
Organisms: Sus scrofa
Substrates and products: ADP + ADP <=> ATP + AMP; ATP + AMP <=> ADP + ADP (best substrates); ATP + AMP <=> ADP + ADP (highly specific for AMP); ATP + AMP <=> ADP + ADP (no substrates are GMP, UMP, CMP); ATP + AMP <=> ADP + ADP (less specific for ATP); CTP + AMP -> ADP + CDP; GTP + AMP -> ADP + GDP; UTP + AMP -> ADP + UDP
Metals and ions: Mg2+ (requirement)
Inhibitors (-): 5,5'-dithiobis(2-nitrobenzoic acid) (DTT reverses; not: mitochondrial enzyme); AMP (above 1 mM; substrate inhibition); P1,P5-diadenosine 5'-pentaphosphate (weak)
Localisation: cytosol (cytosolic and mitochondrial kinases are distinct isozymes); mitochondrion (intermembrane space); mitochondrion (cytosolic and mitochondrial kinases are distinct isozymes)
Source tissue: heart
Temperature optimum: 30 °C (assay at)
Purification: partial

Itakura, T.; Watanabe, K.; Shiokawa, H.; Kubo, S. Purification and characterization of acidic adenylate kinase in porcine heart (1978), Eur. J. Biochem., 82, 431-437.
Organisms: Sus scrofa
Protein: acidic adenylate kinase from pig heart resembles liver mitochondrial enzyme
Reaction and mechanism: ATP + AMP = 2 ADP (mechanism)
Substrates and products: ADP + ADP <=> ATP + AMP; ATP + AMP <=> ADP + ADP
Metals and ions: Mg2+ (requirement)
Inhibitors (-): 5,5'-dithiobis(2-nitrobenzoic acid) (not)
Source tissue: heart
Molecular weight: 26900 Da (acidic isozyme, PAGE)
pH optimum: 5.8 (AMP + ATP, acidic heart enzyme); 7-8 (muscle enzyme); 7 (ADP + ADP, acidic heart enzyme)
pH range: 5-7.5 (about half-maximal activity at pH 5 and 7.5, AMP + ATP, acidic heart enzyme); 6-8.5 (about half-maximal activity at pH 6 and 8.5, ADP + ADP, acidic heart enzyme)
pH stability: 3 (2 h, at 25°C, 75% loss of activity, stable at neutral pH-values, acidic heart enzyme)
Storage: -80°C, 22 mM Tris-HCl, 0.5 M NaCl, pH 7.8, a few months
Purification: acidic isozyme

Sachsenheimer, W.; Schulz, G.E. Two conformations of crystalline adenylate kinase (1977), J. Mol. Biol., 114, 23-26.
Organisms: Sus scrofa
Reaction and mechanism: ATP + AMP = 2 ADP (mechanism)
Substrates and products: ADP + ADP <=> ATP + AMP; ATP + AMP <=> ADP + ADP
Metals and ions: Mg2+ (requirement)
Source tissue: muscle
Crystal structure: 3 interconvertible crystal forms; muscle

Van der Ljin, P.; Barrio, J.R.; Leonard, N.J. Inhibition of adenylate kinase by P1-(lin-benzo-5-adenosyl)-P4-(5-adenosyl) tetraphosphate and P1-(lin-benzo-5-adenosyl)-P5-(5-adenosyl)-pentaphosphate (1979), Biochemistry, 18, 5557-5561.
Organisms: Sus scrofa
Reaction and mechanism: ATP + AMP = 2 ADP (mechanism)
Substrates and products: ADP + ADP <=> ATP + AMP; ATP + AMP <=> ADP + ADP
Metals and ions: Mg2+ (requirement)
Inhibitors (-): P1,P4-diadenosine tetraphosphate; P1,P5-diadenosine 5'-pentaphosphate
Source tissue: muscle
Temperature optimum: 30 °C (assay at)

Tomasselli, A.G.; Noda, L.H. Mitochondrial ATP:AMP phosphotransferase from beef heart: purification and properties (1980), Eur. J. Biochem., 103, 481-491.
Organisms: Bos taurus
Reaction and mechanism: ATP + AMP = 2 ADP (mechanism)
Substrates and products: ADP + ADP <=> ATP + AMP; ATP + AMP <=> ADP + ADP (best substrates); ATP + AMP <=> ADP + ADP (highly specific for AMP); ATP + AMP <=> ADP + ADP (less specific for ATP); ATP + dAMP -> ADP + dADP (reaction at 30% the rate of AMP); CTP + AMP -> ADP + CDP (reaction at 12% the rate of ATP); dATP + AMP -> dADP + ADP (at the same rate as ATP); GTP + AMP -> ADP + GDP (reaction at 5% the rate of AMP); ITP + AMP -> IDP + ADP (reaction at 10% the rate of ATP); UTP + AMP -> ADP + UDP (reaction at 20% the rate of AMP)
Metals and ions: Ba2+ (not); Ca2+ (in decreasing order of efficiency, but not for reaction of ADP + ADP: Mg2+, Co2+, Ca2+, Mn2+, Ni2+); Co2+ (requirement); Mg2+ (requirement); Mg2+ (in decreasing order of efficiency, but no reaction of ADP + ADP: Mg2+, Co2+, Ca2+, Mn2+, Ni2+); Mn2+ (in decreasing order of efficiency, but not for reaction of ADP + ADP: Mg2+, Co2+, Ca2+, Mn2+, Ni2+)
Activators (+): NaCl (activation, 0.5-0.8 M)
Inhibitors (-): AMP (substrate inhibition); Butanedione; P1,P5-diadenosine 5'-pentaphosphate (strong)
KM: 0.114-0.13 mM for AMP; 0.34-0.35 mM for ADP (cosubstrate ATP); 0.65-0.7 mM for ADP
Localisation: cytosol (cytosolic and mitochondrial kinases are distinct isozymes); mitochondrion (cytosolic and mitochondrial kinases are distinct isozymes)
Source tissue: heart
Molecular weight: comparison of amino acid composition of different sources
pH optimum: 5.8; 8 (ADP + ADP)
Temperature optimum: 30 °C (assay at)
pI: 9.3 (mitochondrial enzyme, isoelectric focusing); 10.1 (cytosolic enzyme)
pH stability: 5-11 (1 h stable, 0.1-0.2 mg/ml, at 0°C); 8 (at least 2 days)
Stability: stable to repeated freeze-thaw cycles, at 5-10 mg/ml
Storage: 0°C, at least 2 days; deep frozen, 10-13% loss of activity within 6 months; room temperature, at least 2 days

Kuby, S.A.; Hamada, M.; Gerber, D.; Tsai, W.C.; Jacobs, H.K.; Cress, M.C.; Chua, G.K.; Fleming, G.; Wu, L.H.; Fischer, A.H.; Frischat, A.; Maland, L. Studies on adenosine triphosphate transphosphorylases. Isolation and several properties of the crystalline calf ATP-AMP transphosphorylases (adenylate kinases) from muscle and liver and some observations on the rabbit muscle adenylate kinase (1978), Arch. Biochem. Biophys., 187, 34-52.
Organisms: Bos taurus, Oryctolagus cuniculus
Protein: calf [Bos taurus]
Reaction and mechanism: ATP + AMP = 2 ADP (mechanism) [Bos taurus, Oryctolagus cuniculus]
Substrates and products: ADP + ADP <=> ATP + AMP [Bos taurus, Oryctolagus cuniculus]; ATP + AMP <=> ADP + ADP [Bos taurus, Oryctolagus cuniculus]
Metals and ions: Mg2+ (requirement) [Bos taurus, Oryctolagus cuniculus]
Inhibitors (-): Antibodies against bovine muscle enzyme (raised in rabbits, inactivation of muscle type, but not liver type enzyme) [Bos taurus, Oryctolagus cuniculus]; P1,P5-diadenosine 5'-pentaphosphate (kinetics) [Bos taurus]; P1,P5-diadenosine 5'-pentaphosphate [Oryctolagus cuniculus]
KM: kinetic properties [Bos taurus, Oryctolagus cuniculus]
Specific activity: 230 µmol/min/mg (liver, pH 8.0, 30°C) [Bos taurus]; 2244 µmol/min/mg (muscle, pH 8.0, 30°C) [Bos taurus]
Source tissue: liver [Bos taurus, Oryctolagus cuniculus]; muscle [Bos taurus, Oryctolagus cuniculus]
Molecular weight: 21200 Da (muscle, sedimentation equilibrium) [Bos taurus]; 25600 Da (liver, sedimentation equilibrium) [Bos taurus]
Temperature optimum: 30 °C (assay at) [Bos taurus, Oryctolagus cuniculus]
pI: 9.6 (liver, isoelectric focusing) [Bos taurus]; 10.1 [Oryctolagus cuniculus]; 10.1 (muscle enzyme) [Bos taurus]
Stability: PMSF and 5'-AMP stabilize the bovine liver enzyme, 5'-AMP stabilizes the rabbit muscle enzyme [Bos taurus, Oryctolagus cuniculus]
Crystal structure: muscle and liver [Bos taurus]